A compound

[Properties]
Formula: C5H12O13P3R

[Reactions]
Deoxynucleoside triphosphate + Thioredoxin disulfide + H2O <=> this compound + Thioredoxin (R04315, EC 1.17.4.2)
this compound + Formate <=> Deoxynucleoside triphosphate + CO2 + H2O (R11592, EC 1.1.98.6)

Name of this compound: Ribonucleoside triphosphate
KEGG compound C03802
Also called: Ribonucleoside 5'-triphosphate

[Comment]
Generic compound in reaction hierarchy

[Cross-references]
PubChem: 6551
